Chemical structure and metabolic pathway of nicotine
Pharmacologic agents for smoking cessation: A clinical review. Dilip R Patel, et al. Clin Pharmacol. 2010;2:17-29. PMC3262366, F2

Chemical structure and metabolic pathway of nicotine. From: US Department of Health and Human Services: The Health Consequences of Smoking. Nicotine Addiction: A Report of the Surgeon General. Washington, DC, 1988.
